Receptor: Cd160
Organism: Mus musculus
Protein name: CD160 antigen

Ligands in cell-cell communication lists:
Tnfrsf14 (Tumor necrosis factor receptor superfamily member 14): listed by ConnectomeDB2025; PMID 18193050